UBR5
Organism: Homo sapiens

Complexes listed under this subunit:
1. UBR5 x2 [PDB; PDB:8c06, PDB:8p83, PDB:3pt3, PDB:8e0q, PDB:8p82, PDB:8d4x, PDB:8ewi, PDB:8bja]